# Fe-coproporphyrin-III ferro-lyase (coproporphyrin-III-forming)
KEGG reaction R11329

Equation
Fe-coproporphyrin III + 2 H+ <=> Coproporphyrin III + Fe2+

Compounds
* H+ (C00080, H)
* Coproporphyrin III (C05770, C36H38N4O8)
* Fe2+ (C14818, Fe)
* Fe-coproporphyrin III (C21284, C36H36FeN4O8)

Substrate-product pairs
* Coproporphyrin III / Fe-coproporphyrin III (RC01012)

Pathways
* Porphyrin metabolism (map00860)
* Metabolic pathways (map01100)
* Biosynthesis of secondary metabolites (map01110)
* Biosynthesis of cofactors (map01240)

Modules
* Heme biosynthesis, bacteria, glutamyl-tRNA => coproporphyrin III => heme (M00926)

Enzymes
* coproporphyrin ferrochelatase (EC 4.99.1.9)

Orthologs
* protoporphyrin/coproporphyrin ferrochelatase (hemH, FECH, K01772): human FECH; budding yeast HEM15; Arabidopsis FC2, FC1; E. coli hemH

Cross-references
* RHEA: 49575
